Advances in T Cells Based on Inflammation in Metabolic Diseases
Advances in T Cells Based on Inflammation in Metabolic Diseases. Wenlu Yu, et al. Cells. 2022 Nov;11(22):3554. PMC9688178, F5

The signaling pathways regulating T cells in metabolic diseases. PI3K/Akt/mTOR signaling pathway promotes the differentiation of CD4+T cells. mTOR signaling pathway takes part in the development of thymus and T cells and the exhaustion of CD8+T cells. PI3K/Akt/FOXO suppresses the development of Tregs and promotes the expression of cytotoxicity effector. AMPK signaling pathway negatively regulates Th17 differentiation, glucose uptake, mitochondria function, and CD8+T cell differentiation, whereas the pathway positively regulates Treg cells’ differentiation. These pathways could regulate the ratio of Treg to Th17 together. The decrease in the ratio leads to AT inflammation, insulin resistance, NAFLD, and gout. PI3K: phosphatidylinositol 3-Kinase; Akt: protein kinase B; mTOR: mammalian target of rapamycin; AMPK: Adenosine 5‘-monophosphate (AMP)-activated protein kinase; NAFLD: non-alcoholic fatty liver disease. The figure was constructed with BioRender (https://biorender.com, accessed on 7 September 2022).
